Text mining of the figure suggests these Homo sapiens genes: TYK2, STAT1, STAT3

Caption: Cellular sources and effects of IL-22. IL-22 is produced mainly by cells of the hematopoietic system. During steady-state, ILC3 are the main producers of IL-22 in the mucosae of the large and the small intestine. During infections, Th1/Th17/Th22 cells will expand and produce amounts of IL-22. In addition, γδT cells and NKT cells have also been shown to capable of producing IL-22. Some reports have also found that neutrophils produce IL-22. IL-22 is a member of the IL-10 family of cytokines, all of which share common features in their receptors. Functional IL-22R is a heterodimer composed of IL-22R1 and IL-10R2. Each of these receptors signals through the Jak1/Tyk2-STAT pathway, although there is evidence that IL-22 can also signal through MAPK and p38 pathways. (ILC, innate lymphoid cell; Th, T helper cell; NKT, natural killer T cell; IL, interleukin; STAT, signal transducer and activator of transcription; MAPK, mitogen-activated protein kinases).
Paper: Interleukin 22 in Liver Injury, Inflammation and Cancer. Ye Wu, et al. Int J Biol Sci. 2020;16(13):2405-2413. PMC7378634, F1
Pathway figure: Cellular sources and effects of IL-22
